Pdp, Pyruvate dehydrogenase phosphatase (Drosophila melanogaster)
============================================================

Lipid-related gene in the LIPID MAPS Proteome Database (LMP008959). Gene ID 31683. UniProt Q9W3Q1.

Synonyms: 153332_at; CG12151; Dmel\CG12151; pdp; PDP
Map Location: 7B7-7B7
GO function: phosphoprotein phosphatase activity (IDA); protein serine/threonine phosphatase activity (NAS); [pyruvate dehydrogenase (lipoamide)] phosphatase activity (IEA)
GO process: protein dephosphorylation (NAS)
GO component: cytoplasm (IDA); mitochondrion (IDA); nucleus (IDA)
Domains: Protein phosphatase 2C; Protein phosphatase 2C (PP2C)-like domain